# testis-expressed protein 264
KEGG ortholog K28117
Symbol: TEX264

Functional classification
* KEGG Orthology (KO) > Brite Hierarchies > Protein families: genetic information processing > Membrane trafficking
* Membrane trafficking > Autophagy > ER-phagy > ER-phagy recepters

Genes in model organisms
* Homo sapiens (human): TEX264
* Mus musculus (house mouse): Tex264
* Rattus norvegicus (rat): Tex264
* Danio rerio (zebrafish): tex264b, tex264a

References
* Chino H et al. Intrinsically Disordered Protein TEX264 Mediates ER-phagy. Mol Cell 74:909-921.e6 (2019) doi:10.1016/j.molcel.2019.03.033
